7,8-dihydroneopterin triphosphate biosynthesis in Campylobacter curvus (strain 525.92)

Class: Cofactor biosynthesis

Sub-pathway: 7,8-dihydroneopterin triphosphate from GTP
Step 1 of 1: GTP cyclohydrolase 1, gene folE (Ccur92_01300), UniProt A7GW42, EC 3.5.4.16
  GTP + H2O = 7,8-dihydroneopterin 3'-triphosphate + formate + H(+) [RHEA:17473]
  Evidence for the pathway: by sequence model
